EC 2.7.1.20: adenosine kinase (BRENDA) (part 5 of 7)
Reaction: ATP + adenosine = ADP + AMP

Yee, B.K.; Singer, P.; Chen, J.F.; Feldon, J.; Boison, D. Transgenic overexpression of adenosine kinase in brain leads to multiple learning impairments and altered sensitivity to psychomimetic drugs (2007), Eur. J. Neurosci., 26, 3237-3252.
Organisms: Mus musculus
Source tissue: brain (transgenic overexpression of adenosine kinase in brain leads to multiple learning impairments and altered sensitivity to psychomimetic drugs)
Names used: ADK

Ren, G.; Li, T.; Lan, J.Q.; Wilz, A.; Simon, R.P.; Boison, D. Lentiviral RNAi-induced downregulation of adenosine kinase in human mesenchymal stem cell grafts: a novel perspective for seizure control (2007), Exp. Neurol., 208, 26-37.
Organisms: Homo sapiens
Source tissue: mesenchymal stem cell
Application: medicine (lentiviral expression of anti-adenosine kinase miRNA constitutes a versatile tool to generate therapeutically effective adenosine releasing mesenchymal stem cells, thus representing a model system to generate patient identical autologous adult stem cell grafts)
Names used: ADK

Yu, L.; Gao, Y.F.; Qiao, Z.P.; Li, C.L.; Li, X.; Shen, J.L. Toxoplasma gondii: siRNA can mediate the suppression of adenosine kinase expression (2008), Exp. Parasitol., 118, 96-102.
Organisms: Toxoplasma gondii
Protein: AK (Q9TVW2)
Application: medicine (siRNAs transfected into cells can work efficiently to regulate gene expression in Toxoplasma gondii. The application of siRNA in interrupting gene expression in Toxoplasma gondii would be useful for elucidating gene function as a step toward development of antitoxoplasmasis vaccines and therapeutic reagents)

Vodnala, M.; Fijolek, A.; Rofougaran, R.; Mosimann, M.; Maeser, P.; Hofer, A. Adenosine kinase mediates high affinity adenosine salvage in Trypanosoma brucei (2008), J. Biol. Chem., 283, 5380-5388.
Organisms: Trypanosoma brucei
Substrates and products: ATP + adenosine -> ADP + AMP; ATP + cordycepin -> ADP + cordycepin 5'-phosphate; ATP + deoxyadenosine -> ADP + deoxyadenosine 5'-phosphate; ATP + fludarabine -> ADP + fludarabine 5'-phosphate; ATP + inosine -> ADP + inosine 5'-phosphate; CTP + adenosine -> CDP + AMP; GTP + adenosine -> GDP + AMP; UTP + adenosine -> UDP + AMP
Metals and ions: MgCl2 (required)
Activators (+): phosphate (stimulates)
Inhibitors (-): adenosine
Ki: 0.014 mM for adenosine (pH 7.6, 37°C)
KM: 0.000041 mM for adenosine (pH 7.6, 37°C); 0.013 mM for cordycepin (pH 7.6, 37°C); 0.026 mM for ATP (pH 7.6, 37°C); 0.082 mM for GTP (pH 7.6, 37°C); 0.11 mM for deoxyadenosine (pH 7.6, 37°C); 0.34 mM for UTP (pH 7.6, 37°C); 0.54 mM for fludarabine (pH 7.6, 37°C); 0.57 mM for Inosine (pH 7.6, 37°C); 0.61 mM for CTP (pH 7.6, 37°C)
kcat: 0.11 s-1 for fludarabine (pH 7.6, 37°C); 1.1 s-1 for Inosine (pH 7.6, 37°C); 3.9 s-1 for cordycepin (pH 7.6, 37°C); 4.2 s-1 for deoxyadenosine (pH 7.6, 37°C); 7.3 s-1 for ATP (pH 7.6, 37°C); 8.1 s-1 for adenosine (pH 7.6, 37°C); 16 s-1 for GTP (pH 7.6, 37°C); 18 s-1 for UTP (pH 7.6, 37°C); 20 s-1 for CTP (pH 7.6, 37°C)
pH optimum: 8
pH range: 6-9.5 (pH 6.0: about 70% of maximal activity, pH 9.5: about 60% of maximal activity)
Cloning: expression in Escherichia coli
Names used: TbAK

Pignataro, G.; Simon, R.P.; Boison, D. Transgenic overexpression of adenosine kinase aggravates cell death in ischemia (2007), J. Cereb. Blood Flow Metab., 27, 1-5.
Organisms: Mus musculus
Natural substrates and products: low levels of ADK are essential to maintain adenosine-mediated neuroprotection
Source tissue: brain
Application: medicine (pathologic overexpression of ADK as in epilepsy may also render the brain more susceptible to injury from ischemia. Consequently, ADK emerges as a rational therapeutic target to enhance neuroprotection)
Names used: ADK

Li, T.; Ren, G.; Lusardi, T.; Wilz, A.; Lan, J.Q.; Iwasato, T.; Itohara, S.; Simon, R.P.; Boison, D. Adenosine kinase is a target for the prediction and prevention of epileptogenesis in mice (2008), J. Clin. Invest., 118, 571-582.
Organisms: Mus musculus
Source tissue: astrocyte (astrocyte-based ADK provides a critical link between astrogliosis and neuronal dysfunction in epilepsy)
Application: medicine (astrocyte-based ADK provides a critical link between astrogliosis and neuronal dysfunction in epilepsy)
Names used: ADK

Kim, Y.A.; Sharon, A.; Chu, C.K.; Rais, R.H.; Al Safarjalani, O.N.; Naguib, F.N.; el Kouni, M.H. Structure-activity relationships of 7-deaza-6-benzylthioinosine analogues as ligands of Toxoplasma gondii adenosine kinase (2008), J. Med. Chem., 51, 3934-3945.
Organisms: Toxoplasma gondii
Substrates and products: ATP + adenosine -> ADP + AMP
Inhibitors (-): adenosine; pyrimethamine; Sulfadiazine
Ki: 0.0089 mM for adenosine
IC50: 0.0059 mM for pyrimethamine; 0.0412 mM for Sulfadiazine

Giglioni, S.; Leoncini, R.; Aceto, E.; Chessa, A.; Civitelli, S.; Bernini, A.; Tanzini, G.; Carraro, F.; Pucci, A.; Vannoni, D. Adenosine kinase gene expression in human colorectal cancer (2008), Nucleosides Nucleotides Nucleic Acids, 27, 750-754.
Organisms: Homo sapiens
Source tissue: colorectal cancer cell (adenosine kinase gene expression is significantly higher in cancer than in normal-appearing tissue)

Vannoni, D.; Giglioni, S.; Santoro, A.; Aceto, E.; Marinello, E.; Leoncini, R. A kinetic study of the rat liver adenosine kinase reverse reaction (2008), Nucleosides Nucleotides Nucleic Acids, 27, 872-875.
Organisms: Rattus norvegicus
Substrates and products: ATP + adenosine <=> ADP + AMP (the reverse reaction can be detected only if coupled with the adenosine deaminase reaction. This series of reactions transforms adenosine into inosine + NH3)
Source tissue: liver

Wu, N.L.; Boison, D. Adenosine kinase expression modulates expression of myelin proteolipid protein (2007), Open Neurosci. J., 1, 15-19.
Organisms: Mus musculus
Source tissue: brain (transgenic overexpression of ADK, which reduces adenosine in mouse brain, results in increased levels of myelin proteolipid protein)
Names used: ADK

Yu, L.; Gao, Y.F.; Li, X.; Qiao, Z.P.; Shen, J.L. Double-stranded RNA specific to adenosine kinase and hypoxanthine-xanthine-guanine-phosphoribosyltransferase retards growth of Toxoplasma gondii (2008), Parasitol. Res., 104, 377-383.
Organisms: Toxoplasma gondii
Application: medicine (transfection of dsRNAs into cells can efficiently regulate gene expression in Toxoplasma gondii. Application of dsRNA to disrupt gene expression in Toxoplasma gondii would be useful for elucidating gene function as a step towards the development of therapeutic reagents)

Boison, D. The adenosine kinase hypothesis of epileptogenesis (2008), Prog. Neurobiol., 84, 249-262.
Organisms: Homo sapiens
Source tissue: brain
Application: medicine (ADK has emerged as a novel target to predict and to prevent epileptogenesis. High levels of ADK expression (e.g. as a long-term consequence of traumatic brain injury) are expected to be predictive for subsequent epileptogenesis. This means that the determination of ADK expression levels in brain, e.g. by using ADK-selective PET or SPECT ligands, has high diagnostic value. On the other hand, prevention of epileptogenesis by focal reconstitution of the adenosine system is an important therapeutic goal)
Names used: ADK

Romanello, L.; Bachega, J.F.; Cassago, A.; Brandao-Neto, J.; DeMarco, R.; Garratt, R.C.; Pereira, H.D. Adenosine kinase from Schistosoma mansoni: structural basis for the differential incorporation of nucleoside analogues (2013), Acta Crystallogr. Sect. D, 69, 126-136.
Organisms: Schistosoma mansoni
Natural substrates and products: ATP + adenosine -> ADP + AMP
Crystal structure: in complex with N6,N6-dimethyladenosine, beta,gamma-methyleneadenosine 5-triphosphate, and 6-methyl mercaptopurine riboside, hanging drop vapor diffusion method, using 19-21% (w/v) PEG 4000, 0.2 M ammonium acetate, 0.1 M sodium citrate pH 6.0-6.5
Cloning: expressed in Escherichia coli BL21(DE3) cells
Purification: Econo-Pac 10DG column chromatography
Names used: ADK

Al Safarjalani, O.N.; Rais, R.H.; Kim, Y.A.; Chu, C.K.; Naguib, F.N.; El Kouni, M.H. Carbocyclic 6-benzylthioinosine analogues as subversive substrates of Toxoplasma gondii adenosine kinase: biological activities and selective toxicities (2010), Biochem. Pharmacol., 80, 955-963.
Organisms: Toxoplasma gondii
Substrates and products: ATP + adenosine -> ADP + AMP
Inhibitors (-): 6-benzylthioinosine; carbocyclic 6-(2,3,4-trimethylbenzylthio)inosine; carbocyclic 6-(2,4-dichlorobenzylthio)inosine; carbocyclic 6-(2-chloro-6-fluorobenzylthio)inosine; carbocyclic 6-(2-chlorobenzylthio)inosine; carbocyclic 6-(2-fluorobenzylthio)inosine; carbocyclic 6-(2-methylbenzylthio)inosine; carbocyclic 6-(3,4-dichlorobenzylthio)inosine; carbocyclic 6-(3-methylbenzylthio)inosine; carbocyclic 6-(3-nitrobenzylthio)inosine; carbocyclic 6-(3-trifluoromethylbenzylthio)inosine; carbocyclic 6-(4-bromobenzylthio)inosine; carbocyclic 6-(4-chlorobenzylthio)inosine; carbocyclic 6-(4-cyanobenzylthio)inosine (weakest inhibitor); carbocyclic 6-(4-fluorobenzylthio)inosine; carbocyclic 6-(4-methoxybenzylthio)inosine; carbocyclic 6-(4-methoxycarbonylbenzylthio)inosine; carbocyclic 6-(4-methylbenzylthio)inosine; carbocyclic 6-(4-methylsulfonylbenzylthio)inosine; carbocyclic 6-(4-nitrobenzylthio)inosine; carbocyclic 6-(4-trifluoromethoxybenzylthio)inosine; carbocyclic 6-(p-methoxycarbonylbenzylthio)inosine; carbocyclic 6-benzylthioinosine; pyrimethamine; Sulfadiazine
IC50: 0.0119 mM for carbocyclic 6-(4-methylbenzylthio)inosine (in 50 mM Tris-HCl, pH 7.5, 5 mM MgCl2; 1 mM dithiothreitol, 25 mM NaF, at 37°C); 0.0121 mM for carbocyclic 6-(4-methoxybenzylthio)inosine (in 50 mM Tris-HCl, pH 7.5, 5 mM MgCl2; 1 mM dithiothreitol, 25 mM NaF, at 37°C); 0.0128 mM for carbocyclic 6-(p-methoxycarbonylbenzylthio)inosine (in 50 mM Tris-HCl, pH 7.5, 5 mM MgCl2; 1 mM dithiothreitol, 25 mM NaF, at 37°C); 0.0136 mM for carbocyclic 6-(2-chloro-6-fluorobenzylthio)inosine (in 50 mM Tris-HCl, pH 7.5, 5 mM MgCl2; 1 mM dithiothreitol, 25 mM NaF, at 37°C); 0.0144 mM for carbocyclic 6-(3,4-dichlorobenzylthio)inosine (in 50 mM Tris-HCl, pH 7.5, 5 mM MgCl2; 1 mM dithiothreitol, 25 mM NaF, at 37°C); 0.0145 mM for carbocyclic 6-(4-chlorobenzylthio)inosine (in 50 mM Tris-HCl, pH 7.5, 5 mM MgCl2; 1 mM dithiothreitol, 25 mM NaF, at 37°C); 0.0146 mM for carbocyclic 6-(4-methylsulfonylbenzylthio)inosine (in 50 mM Tris-HCl, pH 7.5, 5 mM MgCl2; 1 mM dithiothreitol, 25 mM NaF, at 37°C); 0.0161 mM for pyrimethamine (in 50 mM Tris-HCl, pH 7.5, 5 mM MgCl2; 1 mM dithiothreitol, 25 mM NaF, at 37°C); 0.0161 mM for carbocyclic 6-(2,3,4-trimethylbenzylthio)inosine (in 50 mM Tris-HCl, pH 7.5, 5 mM MgCl2; 1 mM dithiothreitol, 25 mM NaF, at 37°C); 0.0183 mM for carbocyclic 6-(4-bromobenzylthio)inosine (in 50 mM Tris-HCl, pH 7.5, 5 mM MgCl2; 1 mM dithiothreitol, 25 mM NaF, at 37°C); 0.0186 mM for carbocyclic 6-(2,4-dichlorobenzylthio)inosine (in 50 mM Tris-HCl, pH 7.5, 5 mM MgCl2; 1 mM dithiothreitol, 25 mM NaF, at 37°C); 0.0191 mM for carbocyclic 6-benzylthioinosine (in 50 mM Tris-HCl, pH 7.5, 5 mM MgCl2; 1 mM dithiothreitol, 25 mM NaF, at 37°C); 0.0191 mM for carbocyclic 6-(3-trifluoromethylbenzylthio)inosine (in 50 mM Tris-HCl, pH 7.5, 5 mM MgCl2; 1 mM dithiothreitol, 25 mM NaF, at 37°C); 0.0197 mM for carbocyclic 6-(2-methylbenzylthio)inosine (in 50 mM Tris-HCl, pH 7.5, 5 mM MgCl2; 1 mM dithiothreitol, 25 mM NaF, at 37°C); 0.0197 mM for carbocyclic 6-(3-nitrobenzylthio)inosine (in 50 mM Tris-HCl, pH 7.5, 5 mM MgCl2; 1 mM dithiothreitol, 25 mM NaF, at 37°C); 0.02 mM for carbocyclic 6-(2-chlorobenzylthio)inosine (in 50 mM Tris-HCl, pH 7.5, 5 mM MgCl2; 1 mM dithiothreitol, 25 mM NaF, at 37°C); 0.0204 mM for 6-benzylthioinosine (in 50 mM Tris-HCl, pH 7.5, 5 mM MgCl2; 1 mM dithiothreitol, 25 mM NaF, at 37°C); 0.021 mM for carbocyclic 6-(4-trifluoromethoxybenzylthio)inosine (in 50 mM Tris-HCl, pH 7.5, 5 mM MgCl2; 1 mM dithiothreitol, 25 mM NaF, at 37°C); 0.0232 mM for carbocyclic 6-(4-fluorobenzylthio)inosine (in 50 mM Tris-HCl, pH 7.5, 5 mM MgCl2; 1 mM dithiothreitol, 25 mM NaF, at 37°C); 0.0238 mM for carbocyclic 6-(3-methylbenzylthio)inosine (in 50 mM Tris-HCl, pH 7.5, 5 mM MgCl2; 1 mM dithiothreitol, 25 mM NaF, at 37°C); 0.0273 mM for Sulfadiazine (in 50 mM Tris-HCl, pH 7.5, 5 mM MgCl2; 1 mM dithiothreitol, 25 mM NaF, at 37°C); 0.0389 mM for carbocyclic 6-(2-fluorobenzylthio)inosine (in 50 mM Tris-HCl, pH 7.5, 5 mM MgCl2; 1 mM dithiothreitol, 25 mM NaF, at 37°C); 0.0428 mM for carbocyclic 6-(4-nitrobenzylthio)inosine (in 50 mM Tris-HCl, pH 7.5, 5 mM MgCl2; 1 mM dithiothreitol, 25 mM NaF, at 37°C); 0.049 mM for carbocyclic 6-(4-cyanobenzylthio)inosine (in 50 mM Tris-HCl, pH 7.5, 5 mM MgCl2; 1 mM dithiothreitol, 25 mM NaF, at 37°C)

Cassera, M.B.; Ho, M.C.; Merino, E.F.; Burgos, E.S.; Rinaldo-Matthis, A.; Almo, S.C.; Schramm, V.L. A high-affinity adenosine kinase from Anopheles gambiae (2011), Biochemistry, 50, 1885-1893.
Organisms: Anopheles gambiae
Substrates and products: ATP + adenosine -> ADP + AMP (the enzyme is highly specific for adenosine and shows best activity with ATP as cosubstrate); CTP + adenosine -> CDP + AMP; GTP + adenosine -> GDP + AMP; TTP + adenosine -> TDP + AMP; UTP + adenosine -> UDP + AMP
Inhibitors (-): iodotubercidin; 9-beta-D-arabinofuranosyladenine analogue of adenosine at concentrations in 150fold excess over adenosine does not affect the enzyme activity; P1,P3-di(adenosine-5')triphosphate; P1,P4-di(adenosine-5')tetraphosphate
Ki: 0.000001 mM for iodotubercidin (at 27°C in 50 mM Tris buffer (pH 7.4) containing 5 mM MgCl2, 50 mM KCl, and 0.2 mM dithiothreitol); 0.00086 mM for P1,P4-di(adenosine-5')tetraphosphate (at 27°C in 50 mM Tris buffer (pH 7.4) containing 5 mM MgCl2, 50 mM KCl, and 0.2 mM dithiothreitol); 0.061 mM for P1,P3-di(adenosine-5')triphosphate (at 27°C in 50 mM Tris buffer (pH 7.4) containing 5 mM MgCl2, 50 mM KCl, and 0.2 mM dithiothreitol)
KM: 0.0000081 mM for adenosine (with ATP as cosubstrate, at 27°C in 50 mM Tris buffer (pH 7.4) containing 5 mM MgCl2, 50 mM KCl, and 0.2 mM dithiothreitol); 0.00023 mM for adenosine (with GTP as cosubstrate, at 27°C in 50 mM Tris buffer (pH 7.4) containing 5 mM MgCl2, 50 mM KCl, and 0.2 mM dithiothreitol); 0.00063 mM for adenosine (with CTP as cosubstrate, at 27°C in 50 mM Tris buffer (pH 7.4) containing 5 mM MgCl2, 50 mM KCl, and 0.2 mM dithiothreitol); 0.00074 mM for adenosine (with UTP as cosubstrate, at 27°C in 50 mM Tris buffer (pH 7.4) containing 5 mM MgCl2, 50 mM KCl, and 0.2 mM dithiothreitol); 0.00079 mM for adenosine (with TTP as cosubstrate, at 27°C in 50 mM Tris buffer (pH 7.4) containing 5 mM MgCl2, 50 mM KCl, and 0.2 mM dithiothreitol); 0.0014 mM for ATP (at 27°C in 50 mM Tris buffer (pH 7.4) containing 5 mM MgCl2, 50 mM KCl, and 0.2 mM dithiothreitol); 0.049 mM for CTP (at 27°C in 50 mM Tris buffer (pH 7.4) containing 5 mM MgCl2, 50 mM KCl, and 0.2 mM dithiothreitol); 0.054 mM for GTP (at 27°C in 50 mM Tris buffer (pH 7.4) containing 5 mM MgCl2, 50 mM KCl, and 0.2 mM dithiothreitol); 0.056 mM for UTP (at 27°C in 50 mM Tris buffer (pH 7.4) containing 5 mM MgCl2, 50 mM KCl, and 0.2 mM dithiothreitol); 0.245 mM for TTP (at 27°C in 50 mM Tris buffer (pH 7.4) containing 5 mM MgCl2, 50 mM KCl, and 0.2 mM dithiothreitol)
kcat: 0.029 s-1 for adenosine (with CTP as cosubstrate, at 27°C in 50 mM Tris buffer (pH 7.4) containing 5 mM MgCl2, 50 mM KCl, and 0.2 mM dithiothreitol); 0.035 s-1 for adenosine (with UTP as cosubstrate, at 27°C in 50 mM Tris buffer (pH 7.4) containing 5 mM MgCl2, 50 mM KCl, and 0.2 mM dithiothreitol); 0.056 s-1 for adenosine (with TTP as cosubstrate, at 27°C in 50 mM Tris buffer (pH 7.4) containing 5 mM MgCl2, 50 mM KCl, and 0.2 mM dithiothreitol); 0.061 s-1 for UTP (at 27°C in 50 mM Tris buffer (pH 7.4) containing 5 mM MgCl2, 50 mM KCl, and 0.2 mM dithiothreitol); 0.062 s-1 for CTP (at 27°C in 50 mM Tris buffer (pH 7.4) containing 5 mM MgCl2, 50 mM KCl, and 0.2 mM dithiothreitol); 0.16 s-1 for adenosine (with ATP as cosubstrate, at 27°C in 50 mM Tris buffer (pH 7.4) containing 5 mM MgCl2, 50 mM KCl, and 0.2 mM dithiothreitol); 0.3 s-1 for TTP (at 27°C in 50 mM Tris buffer (pH 7.4) containing 5 mM MgCl2, 50 mM KCl, and 0.2 mM dithiothreitol); 0.33 s-1 for ATP (at 27°C in 50 mM Tris buffer (pH 7.4) containing 5 mM MgCl2, 50 mM KCl, and 0.2 mM dithiothreitol); 0.63 s-1 for adenosine (with GTP as cosubstrate, at 27°C in 50 mM Tris buffer (pH 7.4) containing 5 mM MgCl2, 50 mM KCl, and 0.2 mM dithiothreitol); 1.39 s-1 for GTP (at 27°C in 50 mM Tris buffer (pH 7.4) containing 5 mM MgCl2, 50 mM KCl, and 0.2 mM dithiothreitol)
kcat/KM: 1.09 mM-1 s-1 for UTP (at 27°C in 50 mM Tris buffer (pH 7.4) containing 5 mM MgCl2, 50 mM KCl, and 0.2 mM dithiothreitol); 1.2 mM-1 s-1 for TTP (at 27°C in 50 mM Tris buffer (pH 7.4) containing 5 mM MgCl2, 50 mM KCl, and 0.2 mM dithiothreitol); 1.27 mM-1 s-1 for CTP (at 27°C in 50 mM Tris buffer (pH 7.4) containing 5 mM MgCl2, 50 mM KCl, and 0.2 mM dithiothreitol); 26 mM-1 s-1 for GTP (at 27°C in 50 mM Tris buffer (pH 7.4) containing 5 mM MgCl2, 50 mM KCl, and 0.2 mM dithiothreitol); 240 mM-1 s-1 for ATP (at 27°C in 50 mM Tris buffer (pH 7.4) containing 5 mM MgCl2, 50 mM KCl, and 0.2 mM dithiothreitol); 2700 mM-1 s-1 for adenosine (with GTP as cosubstrate, at 27°C in 50 mM Tris buffer (pH 7.4) containing 5 mM MgCl2, 50 mM KCl, and 0.2 mM dithiothreitol); 4600 mM-1 s-1 for adenosine (with CTP as cosubstrate, at 27°C in 50 mM Tris buffer (pH 7.4) containing 5 mM MgCl2, 50 mM KCl, and 0.2 mM dithiothreitol); 4700 mM-1 s-1 for adenosine (with UTP as cosubstrate, at 27°C in 50 mM Tris buffer (pH 7.4) containing 5 mM MgCl2, 50 mM KCl, and 0.2 mM dithiothreitol); 7100 mM-1 s-1 for adenosine (with TTP as cosubstrate, at 27°C in 50 mM Tris buffer (pH 7.4) containing 5 mM MgCl2, 50 mM KCl, and 0.2 mM dithiothreitol); 19700 mM-1 s-1 for adenosine (with ATP as cosubstrate, at 27°C in 50 mM Tris buffer (pH 7.4) containing 5 mM MgCl2, 50 mM KCl, and 0.2 mM dithiothreitol)
Source tissue: adult
Storage: -80°C, purified enzyme in 10% (v/v) glycerol, several months, no loss of activity
Crystal structure: in complex with with P1,P4-di(adenosine-5') tetraphosphate, sitting drop vapor diffusion method, using 25% (w/v) PEG3350, 0.2 M MgCl2, 5% (v/v) 2-propanol, 25% (v/v) glycerol and 0.1 M BisTris buffer pH 5.5, at 18°C
Cloning: expressed in Escherichia coli BL21-AI cells
Purification: Ni-NTA column chromatography, gel filtration

Cui, X.; Agarwal, T.; Singh, B.; Gupta, R. Molecular characterization of chinese hamster cells mutants affected in adenosine kinase and showing novel genetic and biochemical characteristics (2011), BMC Biochem., 12, 22.
Organisms: Rattus norvegicus
Substrates and products: ATP + adenosine -> ADP + AMP; ATP + formycin A -> ADP + formycin A 5'-phosphate; ATP + tubercidin -> ADP + tubercidin 5'-phosphate
Source tissue: brain; heart; kidney (highest expression of the long isoform); liver (highest expression of the short isoform); lung; muscle; pancreas; spleen; thymus
Subunits: x * 40000-42000, SDS-PAGE
Cloning: expressed in CHO, V79 and GM7S cells and several CHO mutant cell lines with reduced adenosine kinase activity
Names used: ADK; AdK-L (long isoform); AdK-S (short isoform)

Spacilova, P.; Naus, P.; Pohl, R.; Votruba, I.; Snasel, J.; Zabranska, H.; Pichova, I.; Ameral, R.; Birkus, G.; Cihlar, T.; Hocek, M. CycloSal-phosphate pronucleotides of cytostatic 6-(Het)aryl-7-deazapurine ribonucleosides: Synthesis, cytostatic activity, and inhibition of adenosine kinases (2010), ChemMedChem, 5, 1386-1396.
Organisms: Homo sapiens, Mycobacterium tuberculosis
Substrates and products: ATP + adenosine -> ADP + AMP [Homo sapiens, Mycobacterium tuberculosis]
Inhibitors (-): 4-(1H-pyrazol-4-yl)-7-(beta-D-ribofuranosyl)-7H-pyrrolo[2,3-d]pyrimidine [Homo sapiens, Mycobacterium tuberculosis]; 4-(furan-2-yl)-7-(beta-D-ribofuranosyl)-7H-pyrrolo[2,3-d]pyrimidine [Homo sapiens, Mycobacterium tuberculosis]; 4-(furan-3-yl)-7-(beta-D-ribofuranosyl)-7H-pyrrolo[2,3-d]pyrimidine [Homo sapiens, Mycobacterium tuberculosis]; 5-fluoro-4-(furan-2-yl)-7-(beta-D-ribofuranosyl)-7H-pyrrolo[2,3-d]pyrimidine [Homo sapiens, Mycobacterium tuberculosis]; 5-fluoro-4-(furan-3-yl)-7-(beta-D-ribofuranosyl)-7H-pyrrolo[2,3-d]pyrimidine [Homo sapiens, Mycobacterium tuberculosis]; 5-fluoro-7-(beta-D-ribofuranosyl)-4-(thiophen-2-yl)-7H-pyrrolo[2,3-d]pyrimidine [Homo sapiens, Mycobacterium tuberculosis]; 5-fluoro-7-(beta-D-ribofuranosyl)-4-(thiophen-3-yl)-7H-pyrrolo[2,3-d]pyrimidine [Homo sapiens, Mycobacterium tuberculosis]; 7-(beta-D-ribofuranosyl)-4-(1,3-thiazol-2-yl)-7H-pyrrolo[2,3-d]pyrimidine [Homo sapiens, Mycobacterium tuberculosis]; 7-(beta-D-ribofuranosyl)-4-(thiophen-2-yl)-7H-pyrrolo[2,3-d]pyrimidine [Homo sapiens, Mycobacterium tuberculosis]; 7-(beta-D-ribofuranosyl)-4-(thiophen-3-yl)-7H-pyrrolo[2,3-d]pyrimidine [Homo sapiens, Mycobacterium tuberculosis]; cyclo-(3-methylsaligenyl)-beta-D-ribofuranosyl-4-(2-benzofuryl)-7H-pyrrolo[2,3-d]pyrimidine-5'-O-phosphate [Homo sapiens, Mycobacterium tuberculosis]; cyclo-(3-methylsaligenyl)-beta-D-ribofuranosyl-4-(2-furyl)-5-fluoro-7H-pyrrolo[2,3-d]pyrimidine-5'-O-phosphate [Homo sapiens, Mycobacterium tuberculosis]; cyclo-(3-methylsaligenyl)-beta-D-ribofuranosyl-4-(2-furyl)-7H-pyrrolo[2,3-d]pyrimidine-5'-O-phosphate [Homo sapiens, Mycobacterium tuberculosis]; cyclo-(3-methylsaligenyl)-beta-D-ribofuranosyl-4-(2-thiazolyl)-7H-pyrrolo[2,3-d]pyrimidine-5'-O-phosphate [Homo sapiens, Mycobacterium tuberculosis]; cyclo-(3-methylsaligenyl)-beta-D-ribofuranosyl-4-(2-thienyl)-5-fluoro-7H-pyrrolo[2,3-d]pyrimidine-5'-O-phosphate [Homo sapiens, Mycobacterium tuberculosis]; cyclo-(3-methylsaligenyl)-beta-D-ribofuranosyl-4-(2-thienyl)-7H-pyrrolo[2,3-d]pyrimidine-5'-O-phosphate [Homo sapiens, Mycobacterium tuberculosis]; cyclo-(3-methylsaligenyl)-beta-D-ribofuranosyl-4-(3-furyl)-5-fluoro-7H-pyrrolo[2,3-d]pyrimidine-5'-O-phosphate [Homo sapiens, Mycobacterium tuberculosis]; cyclo-(3-methylsaligenyl)-beta-D-ribofuranosyl-4-(3-furyl)-7H-pyrrolo[2,3-d]pyrimidine-5'-O-phosphate [Homo sapiens, Mycobacterium tuberculosis]; cyclo-(3-methylsaligenyl)-beta-D-ribofuranosyl-4-(3-thienyl)-5-fluoro-7H-pyrrolo[2,3-d]pyrimidine-5'-O-phosphate [Homo sapiens, Mycobacterium tuberculosis]; cyclo-(3-methylsaligenyl)-beta-D-ribofuranosyl-4-(3-thienyl)-7H-pyrrolo[2,3-d]pyrimidine-5'-O-phosphate [Homo sapiens, Mycobacterium tuberculosis]; cyclo-(3-methylsaligenyl)-beta-D-ribofuranosyl-4-(4-dibenzofuryl)-7H-pyrrolo[2,3-d]pyrimidine-5'-O-phosphate [Homo sapiens, Mycobacterium tuberculosis]; cyclo-(3-methylsaligenyl)-beta-D-ribofuranosyl-4-(4-pyrazolyl)-7 H-pyrrolo[2,3-d]pyrimidine-5'-O-phosphate [Homo sapiens, Mycobacterium tuberculosis]
IC50: 0.000037 mM for cyclo-(3-methylsaligenyl)-beta-D-ribofuranosyl-4-(2-benzofuryl)-7H-pyrrolo[2,3-d]pyrimidine-5'-O-phosphate (in 50 mM HEPES (pH 6.2), 10 mM KCl, 1 mM MgCl2, temperature not specified in the publication) [Homo sapiens]; 0.000083 mM for cyclo-(3-methylsaligenyl)-beta-D-ribofuranosyl-4-(2-thienyl)-7H-pyrrolo[2,3-d]pyrimidine-5'-O-phosphate (in 50 mM HEPES (pH 6.2), 10 mM KCl, 1 mM MgCl2, temperature not specified in the publication) [Homo sapiens]; 0.00011 mM for cyclo-(3-methylsaligenyl)-beta-D-ribofuranosyl-4-(2-furyl)-5-fluoro-7H-pyrrolo[2,3-d]pyrimidine-5'-O-phosphate (in 50 mM HEPES (pH 6.2), 10 mM KCl, 1 mM MgCl2, temperature not specified in the publication) [Homo sapiens]; 0.00029 mM for cyclo-(3-methylsaligenyl)-beta-D-ribofuranosyl-4-(3-thienyl)-7H-pyrrolo[2,3-d]pyrimidine-5'-O-phosphate (in 50 mM HEPES (pH 6.2), 10 mM KCl, 1 mM MgCl2, temperature not specified in the publication) [Homo sapiens]; 0.00032 mM for cyclo-(3-methylsaligenyl)-beta-D-ribofuranosyl-4-(2-furyl)-7H-pyrrolo[2,3-d]pyrimidine-5'-O-phosphate (in 50 mM HEPES (pH 6.2), 10 mM KCl, 1 mM MgCl2, temperature not specified in the publication) [Homo sapiens]; 0.00063 mM for cyclo-(3-methylsaligenyl)-beta-D-ribofuranosyl-4-(2-thiazolyl)-7H-pyrrolo[2,3-d]pyrimidine-5'-O-phosphate (in 50 mM HEPES (pH 6.2), 10 mM KCl, 1 mM MgCl2, temperature not specified in the publication) [Homo sapiens]; 0.00086 mM for cyclo-(3-methylsaligenyl)-beta-D-ribofuranosyl-4-(2-thienyl)-5-fluoro-7H-pyrrolo[2,3-d]pyrimidine-5'-O-phosphate (in 50 mM HEPES (pH 6.2), 10 mM KCl, 1 mM MgCl2, temperature not specified in the publication) [Homo sapiens]; 0.00097 mM for cyclo-(3-methylsaligenyl)-beta-D-ribofuranosyl-4-(3-thienyl)-5-fluoro-7H-pyrrolo[2,3-d]pyrimidine-5'-O-phosphate (in 50 mM HEPES (pH 6.2), 10 mM KCl, 1 mM MgCl2, temperature not specified in the publication) [Homo sapiens]; 0.0011 mM for 5-fluoro-7-(beta-D-ribofuranosyl)-4-(thiophen-2-yl)-7H-pyrrolo[2,3-d]pyrimidine (in 50 mM HEPES (pH 6.2), 10 mM KCl, 1 mM MgCl2, temperature not specified in the publication) [Homo sapiens]; 0.0013 mM for 4-(furan-2-yl)-7-(beta-D-ribofuranosyl)-7H-pyrrolo[2,3-d]pyrimidine (in 50 mM HEPES (pH 6.2), 10 mM KCl, 1 mM MgCl2, temperature not specified in the publication) [Homo sapiens]; 0.0013 mM for 5-fluoro-4-(furan-2-yl)-7-(beta-D-ribofuranosyl)-7H-pyrrolo[2,3-d]pyrimidine (in 50 mM HEPES (pH 6.2), 10 mM KCl, 1 mM MgCl2, temperature not specified in the publication) [Homo sapiens]; 0.0014 mM for cyclo-(3-methylsaligenyl)-beta-D-ribofuranosyl-4-(2-benzofuryl)-7H-pyrrolo[2,3-d]pyrimidine-5'-O-phosphate (in 50 mM Tris-HCl (pH 8.0), 10 mM KCl, 10 mM MgCl2, temperature not specified in the publication) [Mycobacterium tuberculosis]; 0.0018 mM for cyclo-(3-methylsaligenyl)-beta-D-ribofuranosyl-4-(4-dibenzofuryl)-7H-pyrrolo[2,3-d]pyrimidine-5'-O-phosphate (in 50 mM HEPES (pH 6.2), 10 mM KCl, 1 mM MgCl2, temperature not specified in the publication) [Homo sapiens]; 0.002 mM for 7-(beta-D-ribofuranosyl)-4-(thiophen-2-yl)-7H-pyrrolo[2,3-d]pyrimidine (IC50 above 0.002 mM, in 50 mM HEPES (pH 6.2), 10 mM KCl, 1 mM MgCl2, temperature not specified in the publication) [Homo sapiens]; 0.002 mM for cyclo-(3-methylsaligenyl)-beta-D-ribofuranosyl-4-(2-thiazolyl)-7H-pyrrolo[2,3-d]pyrimidine-5'-O-phosphate (in 50 mM Tris-HCl (pH 8.0), 10 mM KCl, 10 mM MgCl2, temperature not specified in the publication) [Mycobacterium tuberculosis]; 0.0024 mM for cyclo-(3-methylsaligenyl)-beta-D-ribofuranosyl-4-(2-thienyl)-5-fluoro-7H-pyrrolo[2,3-d]pyrimidine-5'-O-phosphate (in 50 mM Tris-HCl (pH 8.0), 10 mM KCl, 10 mM MgCl2, temperature not specified in the publication) [Mycobacterium tuberculosis]; 0.0027 mM for cyclo-(3-methylsaligenyl)-beta-D-ribofuranosyl-4-(3-furyl)-7H-pyrrolo[2,3-d]pyrimidine-5'-O-phosphate (in 50 mM HEPES (pH 6.2), 10 mM KCl, 1 mM MgCl2, temperature not specified in the publication) [Homo sapiens]; 0.0031 mM for cyclo-(3-methylsaligenyl)-beta-D-ribofuranosyl-4-(4-pyrazolyl)-7 H-pyrrolo[2,3-d]pyrimidine-5'-O-phosphate (in 50 mM HEPES (pH 6.2), 10 mM KCl, 1 mM MgCl2, temperature not specified in the publication) [Homo sapiens]
IC50: 0.0036 mM for cyclo-(3-methylsaligenyl)-beta-D-ribofuranosyl-4-(3-furyl)-5-fluoro-7H-pyrrolo[2,3-d]pyrimidine-5'-O-phosphate (in 50 mM HEPES (pH 6.2), 10 mM KCl, 1 mM MgCl2, temperature not specified in the publication) [Homo sapiens]; 0.0037 mM for cyclo-(3-methylsaligenyl)-beta-D-ribofuranosyl-4-(2-thienyl)-7H-pyrrolo[2,3-d]pyrimidine-5'-O-phosphate (in 50 mM Tris-HCl (pH 8.0), 10 mM KCl, 10 mM MgCl2, temperature not specified in the publication) [Mycobacterium tuberculosis]; 0.0037 mM for cyclo-(3-methylsaligenyl)-beta-D-ribofuranosyl-4-(3-thienyl)-5-fluoro-7H-pyrrolo[2,3-d]pyrimidine-5'-O-phosphate (in 50 mM Tris-HCl (pH 8.0), 10 mM KCl, 10 mM MgCl2, temperature not specified in the publication) [Mycobacterium tuberculosis]; 0.0039 mM for cyclo-(3-methylsaligenyl)-beta-D-ribofuranosyl-4-(3-furyl)-5-fluoro-7H-pyrrolo[2,3-d]pyrimidine-5'-O-phosphate (in 50 mM Tris-HCl (pH 8.0), 10 mM KCl, 10 mM MgCl2, temperature not specified in the publication) [Mycobacterium tuberculosis]; 0.004 mM for cyclo-(3-methylsaligenyl)-beta-D-ribofuranosyl-4-(3-thienyl)-7H-pyrrolo[2,3-d]pyrimidine-5'-O-phosphate (in 50 mM Tris-HCl (pH 8.0), 10 mM KCl, 10 mM MgCl2, temperature not specified in the publication) [Mycobacterium tuberculosis]; 0.004 mM for cyclo-(3-methylsaligenyl)-beta-D-ribofuranosyl-4-(2-furyl)-5-fluoro-7H-pyrrolo[2,3-d]pyrimidine-5'-O-phosphate (in 50 mM Tris-HCl (pH 8.0), 10 mM KCl, 10 mM MgCl2, temperature not specified in the publication) [Mycobacterium tuberculosis]; 0.0047 mM for cyclo-(3-methylsaligenyl)-beta-D-ribofuranosyl-4-(2-furyl)-7H-pyrrolo[2,3-d]pyrimidine-5'-O-phosphate (in 50 mM Tris-HCl (pH 8.0), 10 mM KCl, 10 mM MgCl2, temperature not specified in the publication) [Mycobacterium tuberculosis]; 0.005 mM for 4-(1H-pyrazol-4-yl)-7-(beta-D-ribofuranosyl)-7H-pyrrolo[2,3-d]pyrimidine (IC50 above 0.005 mM, in 50 mM HEPES (pH 6.2), 10 mM KCl, 1 mM MgCl2, temperature not specified in the publication) [Homo sapiens]; 0.005 mM for 7-(beta-D-ribofuranosyl)-4-(1,3-thiazol-2-yl)-7H-pyrrolo[2,3-d]pyrimidine (IC50 above 0.005 mM, in 50 mM HEPES (pH 6.2), 10 mM KCl, 1 mM MgCl2, temperature not specified in the publication) [Homo sapiens]; 0.0065 mM for cyclo-(3-methylsaligenyl)-beta-D-ribofuranosyl-4-(4-dibenzofuryl)-7H-pyrrolo[2,3-d]pyrimidine-5'-O-phosphate (in 50 mM Tris-HCl (pH 8.0), 10 mM KCl, 10 mM MgCl2, temperature not specified in the publication) [Mycobacterium tuberculosis]; 0.008 mM for cyclo-(3-methylsaligenyl)-beta-D-ribofuranosyl-4-(3-furyl)-7H-pyrrolo[2,3-d]pyrimidine-5'-O-phosphate (in 50 mM Tris-HCl (pH 8.0), 10 mM KCl, 10 mM MgCl2, temperature not specified in the publication) [Mycobacterium tuberculosis]; 0.01 mM for 4-(furan-3-yl)-7-(beta-D-ribofuranosyl)-7H-pyrrolo[2,3-d]pyrimidine (IC50 above 0.01 mM, in 50 mM HEPES (pH 6.2), 10 mM KCl, 1 mM MgCl2, temperature not specified in the publication) [Homo sapiens]; 0.01 mM for 7-(beta-D-ribofuranosyl)-4-(thiophen-3-yl)-7H-pyrrolo[2,3-d]pyrimidine (IC50 above 0.01 mM, in 50 mM HEPES (pH 6.2), 10 mM KCl, 1 mM MgCl2, temperature not specified in the publication) [Homo sapiens]; 0.01 mM for 5-fluoro-4-(furan-3-yl)-7-(beta-D-ribofuranosyl)-7H-pyrrolo[2,3-d]pyrimidine (IC50 above 0.01 mM, in 50 mM HEPES (pH 6.2), 10 mM KCl, 1 mM MgCl2, temperature not specified in the publication) [Homo sapiens]; 0.01 mM for 5-fluoro-7-(beta-D-ribofuranosyl)-4-(thiophen-3-yl)-7H-pyrrolo[2,3-d]pyrimidine (IC50 above 0.01 mM, in 50 mM HEPES (pH 6.2), 10 mM KCl, 1 mM MgCl2, temperature not specified in the publication) [Homo sapiens]; 0.025 mM for cyclo-(3-methylsaligenyl)-beta-D-ribofuranosyl-4-(4-pyrazolyl)-7 H-pyrrolo[2,3-d]pyrimidine-5'-O-phosphate (IC50 above 0.025 mM, in 50 mM Tris-HCl (pH 8.0), 10 mM KCl, 10 mM MgCl2, temperature not specified in the publication) [Mycobacterium tuberculosis]
Source tissue: CCRF-CEM cell [Homo sapiens]
Names used: ADK [Homo sapiens, Mycobacterium tuberculosis]

Dong, L.; Shi, J.; Wang, J.; Liu, Y. Theoretical studies on the conformational change of adenosine kinase induced by inhibitors (2011), Int. J. Quantum Chem., 111, 3980-3990.
Organisms: Homo sapiens
Protein: ADK (P55263)
Substrates and products: ATP + adenosine -> ADP + AMP
Inhibitors (-): (2R,3R,4R)-2-[5-phenyl-4-(phenylamino)-7H-pyrrolo[2,3-d]pyrimidin-7-yl]tetrahydrofuran-3,4-diol; 5-benzyl-6-[[6-(morpholin-4-yl)pyridin-3-yl]ethynyl]pyrimidin-4-amine; 5-[4-(dimethylamino)phenyl]-6-{[6-(morpholin-4-yl)pyridin-3-yl]ethynyl}pyrimidin-4-amine; 6-[[6-(morpholin-4-yl)pyridin-3-yl]ethynyl]-5-(2-phenylethyl)pyrimidin-4-amine; 6-[[6-(morpholin-4-yl)pyridin-3-yl]ethynyl]-5-(3-phenylpropyl)pyrimidin-4-amine; 6-[[6-(morpholin-4-yl)pyridin-3-yl]ethynyl]-5-(4-phenylbutyl)pyrimidin-4-amine; 6-[[6-(morpholin-4-yl)pyridin-3-yl]ethynyl]pyrimidin-4-amine hydrate (1:1)
IC50: 0.0000025 mM for 6-[[6-(morpholin-4-yl)pyridin-3-yl]ethynyl]-5-(3-phenylpropyl)pyrimidin-4-amine (pH and temperature not specified in the publication); 0.0000045 mM for 6-[[6-(morpholin-4-yl)pyridin-3-yl]ethynyl]-5-(2-phenylethyl)pyrimidin-4-amine (pH and temperature not specified in the publication); 0.000038 mM for 6-[[6-(morpholin-4-yl)pyridin-3-yl]ethynyl]-5-(4-phenylbutyl)pyrimidin-4-amine (pH and temperature not specified in the publication); 0.00004 mM for 5-benzyl-6-[[6-(morpholin-4-yl)pyridin-3-yl]ethynyl]pyrimidin-4-amine (pH and temperature not specified in the publication); 0.00012 mM for 6-[[6-(morpholin-4-yl)pyridin-3-yl]ethynyl]pyrimidin-4-amine hydrate (1:1) (pH and temperature not specified in the publication)